Drug group: Ramosetron
KEGG drug group DG01239

[Class]
- Gastrointestinal agent
- DG01489  5-HT3-receptor antagonist
- DG01762  Antiemetic
- Metabolizing enzyme substrate
- DG01892  CYP1A2 substrate
- DG01644  CYP2D6 substrate

[Members]
- D08466  Ramosetron (INN)
- D02016  Ramosetron hydrochloride (JAN)  <JP>
